(1R,2S,4S)- Neoiso-dihydrocarveol (cpd08264) in ModelSEED biochemistry

formula C10H18O, charge 0, mass 154.0; SMILES C=C(C)[C@H]1CC[C@@H](C)[C@@H](O)C1; InChIKey KRCZYMFUWVJCLI-UTLUCORTSA-N

Synonyms: (-)-neoisodihydrocarveol; (1R,2S,4S)-neoisodihydrocarveol; (1R,2S,4S)-p-menth-8-en-2-ol; (1S,2R,5S)-2-methyl-5-(prop-1-en-2-yl)cyclohexanol; (1S,2R,5S)-5-isopropenyl-2-methylcyclohexanol

KEGG C11410; MetaCyc CPD-10033; ChEBI 153

Formed in:
- NADPH + (R)-(+)-Citronellal => NADP + H+ + (1R,2S,4S)- Neoiso-dihydrocarveol (rxn35814, EC 1.1.1.71)
- NADH + (R)-(+)-Citronellal => NAD + H+ + (1R,2S,4S)- Neoiso-dihydrocarveol (rxn35815, EC 1.1.1.71)
- NADPH + (S)-(-)-Citronellal => NADP + H+ + (1R,2S,4S)- Neoiso-dihydrocarveol (rxn35816, EC 1.1.1.71)
- NADH + (S)-(-)-Citronellal => NAD + H+ + (1R,2S,4S)- Neoiso-dihydrocarveol (rxn35817, EC 1.1.1.71)
- NADPH + Decanal => NADP + 3 H+ + (1R,2S,4S)- Neoiso-dihydrocarveol (rxn35818, EC 1.1.1.71)
- NADH + Decanal => NAD + 3 H+ + (1R,2S,4S)- Neoiso-dihydrocarveol (rxn35819, EC 1.1.1.71)
- NADPH + H+ + Geranial => NADP + (1R,2S,4S)- Neoiso-dihydrocarveol (rxn35820, EC 1.1.1.71)
- NADH + H+ + Geranial => NAD + (1R,2S,4S)- Neoiso-dihydrocarveol (rxn35821, EC 1.1.1.71)
Consumed in:
- (1R,2S,4S)- Neoiso-dihydrocarveol => 2 H+ + (1R,4S)-Iso-dihydrocarvone (rxn04245, EC 1.1.1.296)
- NADP + (1R,2S,4S)- Neoiso-dihydrocarveol => NADPH + H+ + 4-isopropylcyclohexenecarbaldehyde (rxn35812, EC 1.1.1.71)
- NAD + (1R,2S,4S)- Neoiso-dihydrocarveol => NADH + H+ + 4-isopropylcyclohexenecarbaldehyde (rxn35813, EC 1.1.1.71)
- NAD + (1R,2S,4S)- Neoiso-dihydrocarveol <=> NADH + H+ + (1R,4S)-Iso-dihydrocarvone (rxn39697)